ZNF66 (Homo sapiens): relations recorded in Comparative Toxicogenomics Database

ZNF66 is affected by Resveratrol [PMID 23557933]; bisphenol A [PMID 33670352]; niclosamide [PMID 36318118]; paracetamol [PMID 22230336]; pentanal [PMID 26079696]; propanal [PMID 26079696]; sodium arsenite [PMID 25879800].